Pathway figure: CD4/CD8–p56lck-initiated downstream events
Paper: CD4/CD8–p56lck Induced T-Cell Receptor Signaling and Its Implications for Immunotherapy. Andres Oroya, et al. Biomolecules. 2025 Aug;15(8). PMC12383362, F2
Candidate Homo sapiens genes, from OCR of the figure and alias matching: LAT, CD34, ITK, GRB2, RASAL1, SKAP1, PTEN

Caption: CD4/CD8–p56lck-initiated downstream events. Upon phospho-activation of ZAP-70, it phosphorylates LAT, allowing the recruitment of PLC-g1, GRB-2 and GADS branching in the TCR SP. ZAP-70 activity can be limited by RASAL1. TCR triggering modulates the RAS pathway, intracellular Ca2+ signaling, cell adhesion through ADAP-SKAP-1 and the AKT-GSK-3 axis. PIP2: phosphatidylinositol-4, 5-bisphosphate, PIP3: phosphatidylinositol-3, 4, 5-triphosphate, DAG: diacylglycerol, ER: endoplasmic reticulum, IP3R: IP3 receptor
